Allantoinase (gene ALLB, UniProt Q5PCG0, HMDBP13641); also called Allantoin-utilizing enzyme

Organism: Salmonella enterica subsp. enterica serovar Paratyphi A str. ATCC 9150
EC: 3.5.2.5
Specific function: Catalyzes the conversion of allantoin (5-ureidohydantoin) to allantoic acid by hydrolytic cleavage of the five-member hydantoin ring.
Domains: Amidohydro_1 (PF01979)

Pathways:
(S)-allantoin degradation; Microbial metabolism in diverse environments (map01120); Purine metabolism (map00230)

Associated metabolites:
Hydantoin

Gene Ontology:
Biological process: purine nucleobase metabolic process; allantoin catabolic process
Molecular function: allantoinase activity; cobalt ion binding; zinc ion binding

References:
PMID 15531882